(3R)-((2,3-dihydro-5-methyl-3-((4-morpholinyl)methyl)pyrrolo-(1,2,3-de)-1,4-benzoxazin-6-yl)(1-naphthalenyl))methanone
Danio rerio, Comparative Toxicogenomics Database, MeSH C070417

Effects on cell and tissue processes:
- 2,3,5-trimethyl-6-(12-hydroxy-5,10-dodecadiynyl)-1,4-benzoquinone promotes the reaction [(3R)-((2,3-dihydro-5-methyl-3-((4-morpholinyl)methyl)pyrrolo-(1,2,3-de)-1,4-benzoxazin-6-yl)(1-naphthalenyl))methanone analog results in decreased leukocyte migration], in Embryo, Nonmammalian (PMID 23539630)
- (3R)-((2,3-dihydro-5-methyl-3-((4-morpholinyl)methyl)pyrrolo-(1,2,3-de)-1,4-benzoxazin-6-yl)(1-naphthalenyl))methanone analog promotes the reaction [2,3,5-trimethyl-6-(12-hydroxy-5,10-dodecadiynyl)-1,4-benzoquinone results in decreased leukocyte migration], in Embryo, Nonmammalian (PMID 23539630)
- (3R)-((2,3-dihydro-5-methyl-3-((4-morpholinyl)methyl)pyrrolo-(1,2,3-de)-1,4-benzoxazin-6-yl)(1-naphthalenyl))methanone analog results in decreased leukocyte migration, in Embryo, Nonmammalian (PMID 23539630)
